NCR3LG1: innate immunity interactions
Curated in InnateDB. Organism: Homo sapiens.

NCR3 (NKp30) physically associates with NCR3LG1 (B7-H6) (physical association). surface plasmon resonance array, PMID 21422170
NCR3 (NKp30) physically associates with NCR3LG1 (B7-H6) (physical association). x-ray crystallography, PMID 21422170